Reaction catalysed:
- [DsbA protein]-disulfide + [protein]-dithiol = [DsbA protein]-dithiol + [protein]-disulfide
Rhea reactions: [DsbA protein]-disulfide + [protein]-dithiol = [DsbA protein]-dithiol + [protein]-disulfide (RHEA:18805)

This is EC 1.8.4.15, protein dithiol oxidoreductase (disulfide-forming).
Class: Oxidoreductases (EC 1.-.-.-) > Acting on a sulfur group of donors (EC 1.8.-.-) > With a disulfide as acceptor (EC 1.8.4.-)
Comments:
- DsbA is a periplasmic thiol:disulfide oxidoreductase found in Gram-negative bacteria that promotes protein disulfide bond formation.
- DsbA contains a redox active disulfide bond that is catalytically transferred via disulfide exchange to a diverse range of newly translocated protein substrates.
- The protein is restored to the oxidized state by EC 1.8.5.9.
